Pathway figure: Possible mechanisms by which ApoE4 affects AB production and clearance
Paper: The multifaceted roles of apolipoprotein E4 in Alzheimer’s disease pathology and potential therapeutic strategies. Yongfeng Chen, et al. Cell Death Discov. 2025;11(NA). PMC12238274, F1
Possible Homo sapiens genes, matched automatically to the figure's text: LRP1, CDK5, TREM2, MTOR, IDE, APP, BACE1

Caption: 1.In the context of ApoE4, microglia exhibit pathological features such as lipid accumulation, increased ROS production, elevated ICs secretion, and lysosomal dysfunction, which impair their phagocytic function and effective clearance of Aβ [36, 94, 129]. ROS reduce the activity of Aβ-degrading enzymes, such as IDE and NEP [130, 131], while inflammatory cytokines promote the expression of APP as well as β- and γ-secretases, thereby enhancing APP processing [132, 133]. 2.ApoE4 may drive microglia to shift from OXPHOS to aerobic glycolysis to meet the high energy demands of the inflammatory respons. In this process, the TREM2/mTOR pathway plays a crucial role [39]. However, ApoE4 may negatively regulate TREM2 signaling [95, 97]. Furthermore, ApoE4 could interfere with Aβ uptake and internalization by competing with Aβ for receptors like LRP1 and LDLR [32, 33]. 3.ApoE4 can activate ERK and NF-κB signaling and inhibit insulin signaling, promoting the transcription of APP and BACE1 [10, 28, 57, 134]. 4.ApoE4 may act as a molecular chaperone to facilitate the internalization of APP and promote the co-localization of APP and BACE1 in EE, while delaying endosome-lysosome recycling [18–20]. 5.Both ApoE4 and Aβ can activate CDK5 signaling or increase ROS production, leading to GF, which increases the co-localization of APP and BACE1 and promotes Aβ generation [53, 135]. AKT, protein Kinase B; APP, β-amyloid precursor protein; BACE1, Beta-site amyloid precursor protein cleaving enzyme 1; CDK5, cycline dependent kinase-5; DLK, dual leucine-zipper kinase; EE, early endosome; ERK1/2, extracellular signal-regulated kinase 1/2; GF, golgi fragmentation; GSK-3β, glycogen synthase kinase-3β; ICs, inflammatory cytokines; IDE, insulin-degrading enzyme; IR, insulin receptor; LDLR, low-density lipoprotein receptor; LE, late endosome; MKK7, mitogen-activated protein kinase kinase 7; LRP1, low-density lipoprotein receptor-related protein 1; mTOR, mechanistic target of rapamycin; NEP, neprilysin; NOX, NADPH oxidase; OXPHOS, oxidative phosphorylation; PI3K, phosphoinositide 3-kinase; RE, recycle endosome; ROS, reactive oxygen species; Trem2, Triggering Receptor Expressed on Myeloid Cells 2
